# RASIP1
Organism: Homo sapiens
Identifier: Q5U651
Protein name: Ras-interacting protein 1

Regulation collected from pathway and interaction resources:
- AR (Androgen receptor) regulates transcription of RASIP1 [HTRIdb; PMID 20610535]
- CUX1 (Homeobox protein cut-like 1) induces transcription of RASIP1 [Pavlidis2021; PMID 19635798]
- CUX1 (Protein CASP) induces transcription of RASIP1 [Pavlidis2021; PMID 19635798]
- Binding partners, no direction known: HRAS [HPRD, InnateDB, Lit-BM-17; PMID 15031288]; RAP2A [HPRD, InnateDB; PMID 15031288]

Intercellular roles and location: intracellular, transmembrane